Reaction: UDP + 6-(N-acetyl-alpha-D-glucosaminyl)-1-phosphatidyl-1D-myo-inositol = UDP-N-acetyl-alpha-D-glucosamine + 1-Phosphatidyl-myo-inositol
Not balanced or not checked.

The same reaction in each source database:
- ModelSEED: UDP-N-acetylglucosamine + 1-Phosphatidyl-myo-inositol = UDP + N-Acetyl-D-glucosaminylphosphatidylinositol

Names: UDP-N-acetyl-D-glucosamine:phosphatidylinositol N-acetyl-D-glucosaminyltransferase; N-acetyl-D-glucosaminyltransferase; R02654; UDP-N-acetyl-D-glucosamine:phosphatidylinositol; phosphatidylinositol N-acetylglucosaminyltransferase
EC numbers: 2.4.1.198 (phosphatidylinositol N-acetylglucosaminyltransferase)
Source identifiers: ModelSEED rxn06209
MetaNetX MNXR147742
